# leucine-responsive regulatory protein Lrp protein; transcriptional activator of dadAX DadR (lrp, PA5308); also called dadR, dadAX regulator

Organism: Pseudomonas aeruginosa PAO1
Location: Cytoplasmic
General function: regulation of transcription, DNA-templated, alanine catabolic process
Specific function: sequence-specific DNA binding transcription factor activity